MetaCyc pathway class: Terpenoid Phytoalexin Biosynthesis

ModelSEED biochemistry holds 91 reactions in this class.

Broader classes: Phytoalexin Biosynthesis; Secondary Metabolite Biosynthesis

Pathways whose reactions all fall in this class (11):
- capsidiol biosynthesis (9 reactions)
- diterpene phytoalexins precursors biosynthesis (12 reactions)
- ent-kaurene biosynthesis I (2 reactions)
- kauralexin biosynthesis (11 reactions)
- momilactone A biosynthesis (12 reactions)
- oryzalexin A, B, and C biosynthesis (4 reactions)
- oryzalexin D and E biosynthesis (5 reactions)
- oryzalide A biosynthesis (3 reactions)
- phytocassanes biosynthesis, shared reactions (12 reactions)
- sesquiterpenoid phytoalexins biosynthesis (13 reactions)
- zealexin biosynthesis (12 reactions)